Possible Homo sapiens genes, matched automatically to the figure's text: CD4, LAT, LCK, SRC, MTOR, ITK
Possible Mus musculus genes, matched automatically to the figure's text: Cd4, Lat, Lck, Src, Mtor, Itk, ras, Tcra, Tcrb

Caption: Constitutive signaling in resting thymoytes and our model Jurkat T cell line represses RAG gene expression. Chemical inhibition of signaling molecules, genetic modifications, or induced expression of genes that resulted in elevated RAG expression are summarized in the gray-shaded boxes. The tonic signal and therefore normal expression of RAG genes rely strongly on signaling through the adapter LAT. The effects of basal phosphorylation of LAT are twofold: (1) recruitment and activation of PLCγ generates low levels of second messengers that signal through calcium and Ras pathways, culminating in Erk kinase activity; and (2) phosphorylation of tyrosine residue 6 of LAT, likely establishing a LAT–PLCγ–Abl complex, is required for low-level kinase activity of Abl. Abl and Erk kinase activities deliver unique repressive signals to control RAG gene expression.
Paper: T Cell Receptor-Independent Basal Signaling via Erk and Abl Kinases Suppresses RAG Gene Expression. Jeroen P Roose, et al. PLoS Biol. 2003 Nov;1(2):e53. PMC261890, F8
Pathway figure: T Cell Receptor-Independent Basal Signaling via Erk and Abl Kinases Suppresses RAG Gene Expression
